A KEGG ortholog group

## Functional classification
* KEGG Orthology (KO) > Brite Hierarchies > Protein families: genetic information processing > Membrane trafficking
* Membrane trafficking > Others > MARVEL domain-containing proteins

The ortholog described above: CKLF-like MARVEL transmembrane domain-containing protein 6
KEGG ortholog K28044
Symbol: CMTM6

## Genes in model organisms
* Homo sapiens (human): CMTM6
* Mus musculus (house mouse): Cmtm6
* Rattus norvegicus (rat): Cmtm6
* Danio rerio (zebrafish): cmtm6

## Cross-references
* TC: 1.A.64.4.5

## References
* Mezzadra R et al. Identification of CMTM6 and CMTM4 as PD-L1 protein regulators. Nature 549:106-110 (2017) doi:10.1038/nature23669
